Fasn, fatty acid synthase (Mus musculus)

Lipid-related gene in the LIPID MAPS Proteome Database (LMP001577). Gene ID 14104. UniProt P19096.

Synonyms: A630082H08Rik; FAS
Map Location: 11 E2 11 84.56 cM
EC Number: 2.3.1.85
Catalytic Activity: (3R)-3-hydroxyacyl-[acyl-carrier-protein] + NADP(+) = 3-oxoacyl-[acyl-carrier-protein] + NADPH.
Catalytic Activity: A (3R)-3-hydroxyacyl-[acyl-carrier protein] = a trans-2-enoyl-[acyl-carrier protein] + H(2)O.
Catalytic Activity: Acetyl-CoA + [acyl-carrier-protein] = CoA + acetyl-[acyl-carrier-protein].
Catalytic Activity: Acetyl-CoA + n malonyl-CoA + 2n NADPH = a long-chain fatty acid + (n+1) CoA + n CO(2) + 2n NADP(+).
Catalytic Activity: Acyl-[acyl-carrier-protein] + malonyl-[acyl- carrier-protein] = 3-oxoacyl-[acyl-carrier-protein] + CO(2) + [acyl-carrier-protein].
Catalytic Activity: An acyl-[acyl-carrier protein] + NADP(+) = a trans-2,3-dehydroacyl-[acyl-carrier protein] + NADPH.
Catalytic Activity: Malonyl-CoA + an [acyl-carrier-protein] = CoA + a malonyl-[acyl-carrier-protein].
Catalytic Activity: Oleoyl-[acyl-carrier-protein] + H(2)O = [acyl- carrier-protein] + oleate.
Function: Fatty acid synthetase catalyzes the formation of long- chain fatty acids from acetyl-CoA, malonyl-CoA and NADPH. This multifunctional protein has 7 catalytic activities and an acyl carrier protein.
Similarity: Contains 1 acyl carrier domain. {ECO:0000255 PROSITE- ProRule:PRU00258}.
Subcellular Location: Cytoplasm {ECO:0000250}. Melanosome {ECO:0000250}.
Subunit: Homodimer which is arranged in a head to tail fashion.
KEGG pathways: AMPK signaling pathway; Fatty acid biosynthesis; Insulin signaling pathway
GO function: 3-hydroxyoctanoyl-[acyl-carrier-protein] dehydratase activity (IEA); 3-hydroxypalmitoyl-[acyl-carrier-protein] dehydratase activity (IEA); 3-oxoacyl-[acyl-carrier-protein] reductase (NADPH) activity (IEA); 3-oxoacyl-[acyl-carrier-protein] synthase activity (IEA); [acyl-carrier-protein] S-acetyltransferase activity (IEA); [acyl-carrier-protein] S-malonyltransferase activity (IEA); drug binding (IEA); enoyl-[acyl-carrier-protein] reductase (NADPH, A-specific) activity (IEA); enoyl-[acyl-carrier-protein] reductase (NADPH, B-specific) activity (IEA); myristoyl-[acyl-carrier-protein] hydrolase activity (IEA); NADPH binding (IEA); oleoyl-[acyl-carrier-protein] hydrolase activity (IEA); palmitoyl-[acyl-carrier-protein] hydrolase activity (IEA); poly(A) RNA binding (IEA); zinc ion binding (IEA)
GO process: acetyl-CoA metabolic process (IEA); cellular response to interleukin-4 (IDA); fatty acid biosynthetic process (IEA); osteoblast differentiation (IEA)
GO component: extracellular vesicular exosome (IEA); glycogen granule (IDA); Golgi apparatus (IEA); mitochondrion (IDA); plasma membrane (IEA)
Domains: Acyl carrier protein-like; Acyl transferase; Acyl transferase domain; Acyl transferase/acyl hydrolase/lysophospholipase; Alcohol dehydrogenase, C-terminal; Alpha/Beta hydrolase fold; Beta-ketoacyl synthase, C-terminal; Beta-ketoacyl synthase, N-terminal; Beta-ketoacyl synthase, active site; Fatty acid synthase, domain 2; GroES (chaperonin 10)-like; Malonyl-CoA ACP transacylase, ACP-binding; Methyltransferase type 12; NAD(P)-binding domain; Phosphopantetheine attachment site; Polyketide synthase, enoylreductase domain; Polyketide synthase, ketoreductase domain; S-adenosyl-L-methionine-dependent methyltransferase; Thioesterase; Thiolase-like; Thiolase-like, subgroup